NAT6: innate immunity interactions
Curated in InnateDB. Organism: Homo sapiens.

- APP physically associates with NAT6 (physical association). protein array, PMID 21832049